# KICSTOR complex
Type: complex
Organism: Homo sapiens
Identifier: SIGNOR-C624
Members: C12orf66, SZT2, ITFG2, KPTN

Curated causal relations that act on it:
- C12orf66 (KICSTOR subunit 2) is a component of KICSTOR complex (complex).
  Evidence (PMID 28199306; Homo sapiens): Here we identify a protein complex (KICSTOR) that is composed of four proteins, KPTN, ITFG2, C12orf66 and SZT2, and that is required for amino acid or glucose deprivation to inhibit mTORC1 in cultured human cells.
- ITFG2 (KICSTOR complex protein ITFG2) is a component of KICSTOR complex (complex).
  Evidence (PMID 28199306; Homo sapiens): Here we identify a protein complex (KICSTOR) that is composed of four proteins, KPTN, ITFG2, C12orf66 and SZT2, and that is required for amino acid or glucose deprivation to inhibit mTORC1 in cultured human cells.
- KPTN (KICSTOR complex protein kaptin) is a component of KICSTOR complex (complex).
  Evidence (PMID 28199306; Homo sapiens): Here we identify a protein complex (KICSTOR) that is composed of four proteins, KPTN, ITFG2, C12orf66 and SZT2, and that is required for amino acid or glucose deprivation to inhibit mTORC1 in cultured human cells.
- SZT2 (KICSTOR complex protein SZT2) is a component of KICSTOR complex (complex).
  Evidence (PMID 28199306; Homo sapiens): Here we identify a protein complex (KICSTOR) that is composed of four proteins, KPTN, ITFG2, C12orf66 and SZT2, and that is required for amino acid or glucose deprivation to inhibit mTORC1 in cultured human cells.